Automatic matches of the figure's words to Homo sapiens gene names (unchecked): CD4, DLL4, RBPJ, ELANE, MPO, PDIA4

Caption: The mechanism schematic illustration of DLL4 can induce THP neoadjuvant chemotherapy in patients with HER2+ BC. DLL4-high tumor cells can secrete more DLL4 and autoactivate the Notch signaling pathway in tumor cell and promote cell stemness. The soluble DLL4 can also induce Notch signaling pathway in neutrophils and promote RBPJ bind to the promoter of NETosis key genes. The NETs formation induce T cell infiltration reduce, which further hampered the effects of THP therapy in HER2+ breast cancer. BC, breast cancer; CAR, chimeric antigen receptor; DLL4, delta-like ligand 4; HER2, human epidermal growth factor receptor 2; NET, neutrophil extracellular trap; THP, trastuzumab, pertuzumab and paclitaxel
Paper: DLL4-targeted CAR-T therapy sensitizes neoadjuvant chemotherapy via eliminating cancer stem cells and reshaping immune microenvironment in HER2+ breast cancer. Jingrui Yan, et al. J Immunother Cancer. 2024;12(11). PMC11575309, F7
Pathway figure: DLL4-targeted CAR-T therapy sensitizes neoadjuvant chemotherapy via eliminating cancer stem cells and reshaping immune microenvironment in HER2+ breast cancer
